SLC1A7: innate immunity interactions
Curated in InnateDB. Organism: Homo sapiens.

- SNTA1 physically interacts with SLC1A7 (physical interaction). peptide array, PMID 15123239; unspecified method, PMID 15123239